hydramethylnon
Homo sapiens, Comparative Toxicogenomics Database, MeSH C041642

Hydramethylnon binds to protein:
- ABCB1 (PMID 8917702)

Hydramethylnon results in decreased activity of protein:
- DIO2 (PMID 30561685)

Interactions in context:
- hydramethylnon inhibits the reaction [ABCB1 protein results in increased export of Doxorubicin] (PMID 8917702)

Effects on cell and tissue processes:
- hydramethylnon affects ATP metabolic process, in Hep G2 Cells, Cytoplasm (PMID 34642769)
- [hydramethylnon affects ATP metabolic process] which results in decreased abundance of Adenosine Triphosphate, in Hep G2 Cells, Cytoplasm (PMID 34642769)
- hydramethylnon results in decreased cell population proliferation, in Hep G2 Cells (PMID 34642769)
- [Galactose results in increased susceptibility to hydramethylnon] which results in decreased cellular metabolic process, in Hep G2 Cells (PMID 34642769)
- hydramethylnon affects regulation of mitochondrial membrane potential, in Hep G2 Cells, Mitochondria (PMID 34642769)
